P2RY1 (purinergic receptor P2Y1)
Homo sapiens, PhosphoSitePlus regulatory sites

Protein type: GPCR, family 1; Membrane protein, integral; Membrane protein, multi-pass; Receptor, GPCR
UniProt: P47900

Modified sites with a known effect (4):
- S252 phosphorylation: IYKDLDNsPLRRKSI | domain 7tm_1 | function: protein stabilization; molecular association, regulation | protein binding: PIN1 (induced) | PMID 27863418
- S352 phosphorylation: RSEANLQsKSEDMTL | function: receptor internalization, altered | PMID 19741005; 21108629
- S354 phosphorylation: EANLQSKsEDMTLNI | function: receptor internalization, altered | PMID 21108629
- T358 phosphorylation: QSKSEDMtLNILPEF | function: receptor internalization, altered | note: important for beta-arrestin 2 translocation to the plasma membrane | PMID 19741005
